# NCOA3-RARA-RXRA complex

Organism: Homo sapiens
Source: CORUM
Cell line: in vitro
Purification: electrophoretic mobility shift assay
Reference: PMID 9267036

Subunits (3):
- NCOA3 (nuclear receptor coactivator 3): Nuclear receptor coactivator 3
- RARA (retinoic acid receptor alpha): Retinoic acid receptor alpha
- RXRA (retinoid X receptor alpha): Retinoic acid receptor RXR-alpha

Functions: nucleus; cellular response to retinoic acid
Drugs: Using electrophoretic mobility shift assays, it was shown that tretinoin (all-trans retinoic acid; atRA) enhances formation of the NCOA3-RARA-RXRA complex (PMID: 9267036).
